Pathway figure: Signal pathways of formononetin in breast cancer
Paper: Astragalus membranaceus: A Traditional Chinese Medicine with Multifaceted Impacts on Breast Cancer Treatment. Zhong Tang, et al. Biomolecules. 2024 Oct;14(10). PMC11506204, F2
Automatic matches of the figure's words to Homo sapiens gene names (unchecked): IGF1, MTOR, PTEN, FPR2, CDK4

Caption: Signal pathways of formononetin in breast cancer. Formononetin can inhibit the proliferation, autophagy, invasion, and migration of breast cancer cells by suppressing the NF-κB p65, p38, Akt, and p53 signaling pathways. Formononetin can enhance autophagy through the MiR-199a-3p/mTOR pathway. Formononetin can modulate drug resistance by affecting the lncRNA AFAP1-AS1. Orange arrows indicate inhibitory effects, while green arrows represent inducing effects
